Glutaryl-[acp] methyl ester (cpd31065) in ModelSEED biochemistry

formula C6H9O3RS, charge 0, mass 0.0; SMILES *SC(=O)CCCC(=O)OC

Synonyms: Glutaryl-[acyl-carrier protein] methyl ester

KEGG C20375

Formed in:
- NADPH + H+ + Enoylglutaryl-[acp] methyl ester <=> NADP + Glutaryl-[acp] methyl ester (rxn40017)
Consumed in:
- Malonyl-acyl-carrierprotein- + Glutaryl-[acp] methyl ester <=> CO2 + ACP + 3-Ketopimeloyl-[acp] methyl ester (rxn40018)